Category: Annulus;Flagellar centriole;Vesicles
Organism: Homo sapiens
Source: HPA subcellular, main location

Members (5):
HSPA1A, HSPA1L, HSPA2, HSPA6, HSPA8